Pathway: L-isoleucine biosynthesis
Organism: Prochlorococcus marinus (strain MIT 9211)

Class: Amino-acid biosynthesis

Sub-pathway: L-isoleucine from 2-oxobutanoate
Step 2 of 4: Ketol-acid reductoisomerase (NADP(+)), gene ilvC (P9211_13631), UniProt A9BBT2, EC 1.1.1.86
  (2R)-2,3-dihydroxy-3-methylbutanoate + NADP(+) = (2S)-2-acetolactate + NADPH + H(+) [RHEA:22068]
  (2R,3R)-2,3-dihydroxy-3-methylpentanoate + NADP(+) = (S)-2-ethyl-2-hydroxy-3-oxobutanoate + NADPH + H(+) [RHEA:13493]
  Cofactors: Mg(2+)
  Evidence for the pathway: by sequence model
Step 3 of 4: Dihydroxy-acid dehydratase, gene ilvD (P9211_09881), UniProt A9BAQ7, EC 4.2.1.9
  (2R)-2,3-dihydroxy-3-methylbutanoate => 3-methyl-2-oxobutanoate + H2O [RHEA:24809]
  (2R,3R)-2,3-dihydroxy-3-methylpentanoate => (S)-3-methyl-2-oxopentanoate + H2O [RHEA:27694]
  Cofactors: [2Fe-2S] cluster, Mg(2+)
  Evidence for the pathway: by sequence model
